MNXR168692: reaction in the MetaNetX namespace

Reaction: N-(5Z,8Z,11Z,14Z-eicosatetraenoyl)-1,2-di-(9Z-octadecenoyl)-sn-glycero-3-phosphoethanolamine + H2O = H(+) + 1,2-di-(9Z-octadecenoyl)-sn-glycero-3-phosphate + N-(5Z,8Z,11Z,14Z-eicosatetraenoyl)-ethanolamine
Mass and charge balanced.

The same reaction in each source database:
- Rhea 45528: N-(5Z,8Z,11Z,14Z-eicosatetraenoyl)-1,2-di-(9Z-octadecenoyl)-sn-glycero-3-phosphoethanolamine + H2O = N-(5Z,8Z,11Z,14Z-eicosatetraenoyl)-ethanolamine + 1,2-di-(9Z-octadecenoyl)-sn-glycero-3-phosphate + H(+)
